Collagen-IV (Collagen type IV)
Signalling relations curated in SPIKE. Organism: Homo sapiens.
extracellular matrix structural constituent 

Family with members: COL4A1, COL4A4, COL4A5, COL4A3, COL4A6, COL4A2
Upstream: MMP2 inhibits (-) Collagen-IV [Roach 2002, PMID 11914015]
Upstream: MMP9 inhibits (-) Collagen-IV [Roach 2002, PMID 11914015]